TALDO1 deficiency: failed conversion of Fru(6)P, E4P to SH7P, GA3P

Organism: Homo sapiens
Source: Reactome R-HSA-6791462

Mutations in transaldolase 1 (TALDO1), an enzyme of the pentose phosphate pathway that normally mediates the reversible interconversion of D-fructose 6-phosphate and D-erythrose 4-phosphate to form sedoheptulose 7-phosphate and D-glyceraldehyde 3-phosphate, have been associated with congenital liver disease (Wamelink et al. 2008).
References, PMID: 18987987

Part of: Pentose phosphate pathway disease

Steps:

Step 1. Defective TALDO1 does not transform Fru(6)P, E4P to SH7P, GA3P
Failed reaction: it does not take place, and no products form. Normal inputs: E4P + Fru(6)P
Compartment: cytosol
Defective catalyst: TALDO1 mutant dimers, lacking its normal transaldolase activity (EC 2.2.1.2)
Defective TALDO1 (transaldolase 1) fails to transform fructose 6-phosphate (Fru(6)P) and erythrose 4-phosphate (E4P) to sedoheptulose 7-phosphate (SH7P) and glyceraldehyde 3-phosphate (GA3P). This defect has been associated with congenital liver disease and an array of other symptoms. The deficiency was first described by Verhoeven and colleagues (2001). Both the range and severity of these abnormalities are variable from patient to patient (Wamelink et al. 2008a; Eyaid et al. 2013). The three missense mutant alleles annotated here are associated with absence of detectable transaldolase activity in tissues from homozygous affected individuals (LeDuc et al. 2014; Verhoeven et al. 2005; Wamelink et al. 2008b).
Where:
  E4P = D-erythrose 4-phosphate(2-)
  Fru(6)P = beta-D-fructofuranose 6-phosphate(2-)
  TALDO1 mutant dimers = any of TALDO1 R192C dimer, TALDO1 R192H dimer, TALDO1 S171F dimer
  TALDO1 R192C dimer = complex of 2 TALDO1 R192C
  TALDO1 R192H dimer = complex of 2 TALDO1 R192H
  TALDO1 S171F dimer = complex of 2 TALDO1 S171F
References, PMID: 15877206, 18331807, 18987987, 11283793, 23315216, 24097415

Participating genes (1): TALDO1